A compound

Properties
  Formula: C6H7N5
  Exact mass: 149.0701
  Mol weight: 149.15

Reactions
  1-Methyladenosine + H2O <=> this compound + D-Ribose (R03885, EC 3.2.2.13)

This compound is 1-Methyladenine.
KEGG compound C02216

Cross-references
  CAS: 5142-22-3
  PubChem: 5282
  ChEBI: 18083
  NIKKAJI: J80.960H
